syringetin biosynthesis

Source: MetaCyc pathway diagram

Processes:
1. O2 + (+)-dihydrokaempferol + NADPH => (+)-taxifolin + H2O + NADP+
   catalysed by: TT7; flavonoid 3'-hydroxylase; flavonoid 3',5'-hydroxylase
2. (+)-taxifolin + H+ + O2 + NADPH => H2O + (+)-dihydromyricetin + NADP+
   catalysed by: flavonoid 3',5'-hydroxylase
3. 2-oxoglutarate + O2 + (+)-dihydromyricetin => H2O + CO2 + succinate + myricetin
4. myricetin + SAM => SAH + H+ + laricitrin
   catalysed by: myricetin O-methyltransferase; flavonol 3'/5'-methyltransferase; phenylpropanoid/flavonoid O-methyltransferase (needs or is activated by Ca2+, Zn2+, Co2+, Mg2+) (inhibited by Cu2+)
5. laricitrin + SAM => syringetin + H+ + SAH
   catalysed by: myricetin O-methyltransferase; phenylpropanoid/flavonoid O-methyltransferase (needs or is activated by Zn2+, Co2+, Ca2+, Mg2+) (inhibited by Cu2+); flavonol 3'/5'-methyltransferase

Identifier: PWY-5391
